Organism: Mus musculus

Ligands in cell-cell communication lists:
Nrxn1 (Neurexin-1): listed by CellChatDB v2, ConnectomeDB2025; NRXN signalling; cell-cell contact; PMID 32434929
Nrxn2 (Neurexin-2): listed by CellChatDB v2, ConnectomeDB2025; NRXN signalling; cell-cell contact; PMID 32434929
Nrxn3 (Neurexin-3): listed by ConnectomeDB2025; PMID 32434929

Receptor: Clstn3
Protein name: Calsyntenin-3